Organism: Homo sapiens
Source: DisGeNet, disease

Members (5):
1. ALDH5A1, ATP7A, CNDP1, GDNF, PITX3

Category: Neurologic Manifestations